EC 3.4.21.75: Furin (BRENDA) (part 7 of 10)
Reaction: Release of mature proteins from their proproteins by cleavage of -Arg-Xaa-Yaa-Arg-/- bonds, where Xaa can by any amino acid and Yaa is Arg or Lys. Releases albumin, complement component C3 and von Willebrand factor from their respective precursors
Crystal structure in Homo sapiens: purified enzyme furin in complexes with inhibitors N2-phenylacetyl-L-Lys-L-Lys-L-Arg-aldehyde, N2-[(3,4-dichlorophenyl)acetyl]-L-lysyl-N-[(1S)-1-(1-carbamimidoylpiperidin-4-yl)-2-oxoethyl]-L-lysinamide, N2-[(3,4-dichlorophenyl)acetyl]-L-lysyl-N-[(1S)-1-(1-carbamimidoylpiperidin-4-yl)-2-oxoethyl]-L-lysinamide, N2-(1,3-thiazol-2-yl)-L-arginyl-N-[(1S)-2-amino-2-oxo-1-(4-[[4-(trifluoromethyl)benzyl]oxy]phenyl)ethyl]-L-lysinamide, diphenyl (1-[[(benzyloxy)carbonyl]amino]-3-carbamimidamidopropyl)phosphonate, diphenyl (1-[[(benzyloxy)carbonyl]amino]-4-carbamimidamidobutyl)phosphonate, and diphenyl [2-(4-aminophenyl)-1-[[(benzyloxy)carbonyl]amino]ethyl]phosphonate, vapor diffusion method, 9.0 mg/ml glycosylated human furin in 10 mm HEPES, pH 7.5, 100 mm NaCl, and 2 mm CaCl2 is mixed with an equal volume of crystallization solution containing 100 mm MES, 200 mm K/NaH2PO4, pH 5.5-6.0, and 2m NaCl, and equilibrated against reservoir solution with 3.0-3.6m NaCl, at 20°C, crystals are soaked for 16 h in soaking solution containing 3.13 M NaCl, 100 mM Mes/NaOH, pH 5.5, 200 mM NaH2PO4, 1 mM CaCl2, and 20% DMSO supplemented with inhibitor N2-phenylacetyl-L-Lys-L-Lys-L-Arg-aldehyde (5 mM), N2-[(3,4-dichlorophenyl)acetyl]-L-lysyl-N-[(1S)-1-(1-carbamimidoylpiperidin-4-yl)-2-oxoethyl]-L-lysinamide (5 mM), N2-(4-[(Z)-[3-(cyclohexylmethyl)-2,4-dioxo-1,3-thiazolidin-5-ylidene]methyl]benzoyl)-L-lysyl-N-[(1S)-2-amino-2-oxo-1-phenylethyl]-L-lysinamide (5 mM), N2-(1,3-thiazol-2-yl)-L-arginyl-N-[(1S)-2-amino-2-oxo-1-(4-[[4-(trifluoromethyl)benzyl]oxy]phenyl)ethyl]-L-lysinamide (5 mM), diphenyl (1-[[(benzyloxy)carbonyl]amino]-3-carbamimidamidopropyl)phosphonate (5 mM), diphenyl (1-[[(benzyloxy)carbonyl]amino]-4-carbamimidamidobutyl)phosphonate (1 mM), or diphenyl [2-(4-aminophenyl)-1-[[(benzyloxy)carbonyl]amino]ethyl]phosphonate (1 mM), X-ray diffraction structure determination and analysis [Van Lam van 2019]; purified unliganded furin in different functional states, different Ca2+- and inhibitor (3-guanidinomethyl-phenylacetyl-Arg-Val-Arg-(4-amidomethyl)-benzamidine)-bound forms of the enzyme, crystals of human furin are grown in sitting drops mixing equal volumes of 9 mg/ml protein solution and crystallization solution containing 100 mM MES, 200 mM K/NaH2PO4, pH 5.5-6.0, 3-4 M NaCl, and 3% v/v DMSO, the reservoir contains 3-4 M NaCl, for inhibitor binding studies the crystals are soaked with inhibitor and for calcium-studies the crystals are soaked with EDTA and Ca2+, X-ray diffraction structure determination and analysis at 1.8-2.0 A resolution [Dahms 2016]
Cloning in Homo sapiens: recombinant hfurin from the sectreted culture media of somatomammotroph GH4C1 cells following infection with respective cDNA encoding vaccinia viruses [Basak 2003]; expressed in Sf9 cells using baculovirus expression system [Komiyama 2000]; furin overexpressed from vaccinia virus [Bowler 2002]; LoVo cells stably expressing furin. Furin cleavage-site mutant (LNTR) transfected into COS-7 cells [Anders 2006]; furin and pro-von Willebrand factor co-expressed in BHK21 cells. cDNA of furin subcloned into the pcDNA3/VSV expression vector between the EcoRI and XbaI sites. HeLa cells transiently transfected with pCMV-furin, pCDNA3-furin-VSV or pSVHVWF1.1 [Han 2007]; HepG2 cells transiently transfected with furin luciferase reporter constructs pGL2-P1, pGL2-P1A and pGL2-P1B [Guimont 2007]; vector pcDNA3-furin expressed in HEK-293 cells [Kim 2008]; expressed in CHO cells [Lee 2007]; furin mutant and wild-type constructs transiently transfected into HEK-293 cells [Bonod-Bidaud 2007]; full-length furin prodomain overexpressed in Escherichia coli strain BL21 (DE3) [Bhattacharjya 2007]; LoVo cells transfected with vector pSVLFur encoding furin [Pesu 2006]; MDA-MB-231 breast cancer cells stably transfected with a vector containing furin prosegment [Lapierre 2007]; recombinant soluble C-terminus truncated furin expressed in Sf9 insect cells [Rabah 2007]; BSC40 cells infected with soluble furin [Pasquato 2007]; full-length epitope-tagged furin constructs or mutants expressed in A7 cells or BSC-40 cells [Feliciangeli 2006]; HEK-293 cells transiently cotransfected with cDNA encoding V5-tagged wild-type PCSK9 and furin [Benjannet 2006]; recombinant furin prepared in the S2 Drosophila expression system [Shiryaev 2007]; furin precursor cDNA transferred to pcDNA3.1-. Co-expression of furin-site-containing spike glycoprotein with furin cDNA in FD11 cells or CHO cells [Follis 2006]; plasmid pEFGRAPfurin expressed in CHO cells [Komiyama 2009]; CHO cell lines stably expressing Tac-furin chimeric protein (extracellular/transmembrane domain of the interleukin-2 receptor alpha-chain (Tac) and the cytoplasmic domain of furin) [Ikonomov 2009]; human furin cDNA transfected to Huh-7 cells, HepG-2 cells and HEK-293 cells [Ito 2009]; mutants expressed in Sf9 cells. Mutant constructs transiently transfected in LoVo cells [Gawlik 2009]; furin expression in CHO cells, COS-7 cells, furin-deficient FD11 cells, and furin-overexpressing cells [Parker 2010]; expression of Her2-antigen e23sFv-TD-tBID in Escherichia coli strain M15 [Wang 2010]
Cloning in Homo sapiens: expression in Spodoptera frugiperda Sf9 cells using the baculovirus transfection system [Remacle 2010]; recombinant expression in HEK-293 cells [Dahms 2014]; recombinant expression of enzyme mutant R466G/K468G in HEK-293T cells [Sjoeberg 2014]; transient expression of the enzyme in HEK-293 cells, co-expression of inhibitor mutant alpha1-antitrypsin M352R [Hada 2013]; gene FURIN, recombinant expression of glycosylated aa108-574-TEV-FLAG-His6-furin and nonglycosylated aa108-574-TEV-FLAG-His6 N387D/N440D furin mutant (ectodomains with a TEV cleavage site) from plasmid termed furin aa1-574 in CHO cells and in Spodoptera frugiperda Sf9 cells via BacMam virus transfection, typically producing a highly glycosylated, heterogeneous protein [Pearce 2019]; transient expression of homogeneously glycosylated His-tagged furin in HEK-293S cells [Dahms 2018]; the distribution of proprotein convertase activities at the tissue level are monitored by introduction of biosensor CLIP (cell-linked indicator of proteolysis). CLIP v.3 is suitable for ratiometric imaging without interference by FRET, whereas CLIP v.4 can be used as a FRET-based biosensor to quantify PC activities in specific intracellular vesicles, enzyme and CLIP expression in HEK-293T cells. Fusion to the cytosolic tail of PC7 directs CLIP v.4 to compartments that harbor furin activity, but not full-length proprotein convertase 7 (PC7) [Ginefra 2018]; gene FURIN, quantitative RT-PCR expression analysis [Ortutay 2015]; transient co-expression of human furin and human TGF-beta1 in the presence of the latency-associated peptide (LAP) in Nicotiana benthamiana leaves processing of the latent complex by a furin-like protease does not occur in planta. The use of a chitinase signal peptide enhances the expression and secretion of LAP-TGF-beta1, and co-expression of human furin enables the proteolytic processing of latent TGF-beta1 into a biologically active protein. Mature TGF-beta1 can be expressed without LAP, but results in necrosis (due to improper signal peptide cleavage). The Fc portion of immunoglobulin alpha 1 (Fcalpha), a natural dimer, is used as a fusion partner allowing dimerization of TGF-beta1. Furin requires multiple processing steps and correct localization within the secretory pathway to become active. Biological activity of Fcalpha-TGF-beta1 in crude plant extracts is assessed in a cell-based assay using mink lung epithelial cells carrying a TGF-beta-responsive luciferase reporter gene that is activated upon binding to the TGF-beta receptor. Proteolytic processing of LAP-TGF-beta1 in plants requires co-expression of furin [Wilbers 2016]
Cloning in Homo sapiens: functional recombinant expression of His6-tagged human furin lacking its signal peptide in Nicotiana benthamiana plants. Plant-produced human furin is highly active both in vivo and in vitro and specifically cleaves the tested target proteins, factor IX (FIX) and protective antigen (PA83). Plants lack some of the important posttranslational modifications, including furin processing, but both, enzymatic deglycosylation and proteolytic processing of target proteins, can be achieved in vivo by coexpression of deglycosylating and furin cleavage enzymes in a single cell to produce deglycosylated and furin processed target proteins. Recombinant coexpression of engineered enzyme and substrate using the Agrobacterium tumefaciens strain AGL1 transfection method, expression in leaves. Coexpression of human furin with PA83 of Bacillus anthracis and deglycosylation enzymes Endo H or PNGase F in Nicotiana benthamiana. Deglycosylation efficiency of plant produced Endo H is greater than that of plant produced PNGase F. When full length furin is coexpressed with the PA83 protein in Nicotiana benthamina plants, there is little or no cleavage of PA83. Plant-produced human furin treated with PNGase F and Endo H does not exhibit cleavage activity [Mamedov 2019]
Purification in Homo sapiens: partially, recombinant hfurin [Basak 2003]; by Ni2+ affinity chromatography [Bhattacharjya 2007]; to homogeneity [Shiryaev 2007]; by metal-chelating chromatography [Gawlik 2009]; recombinant Her2-antigen e23sFv-TD-tBID from Escherichia coli strain M15 [Wang 2010]; recombinant furin from the stably transfected Sf9 insect cells [Remacle 2010]; recombinant enzyme 300fold from HEK-293 cells by metal affinity chromatography, inhibitor based affinity chromatography, and gel filtration [Dahms 2014]; recombinant enzyme mutant R466G/K468G from HEK-293T cells [Sjoeberg 2014]; recombinant FLAG/His6-tagged furin ectodomain from CHO cells or Spodoptera frugiperda Sf9 cells by nickel affinity chromatography, ultrafiltration, and gel filtration, to homogeneity [Pearce 2019]; recombinant glycosylated His-tagged furin from HEK-293S cells by nickel affinity and inhibitor affinity chromatography, followed by gel filtration [Dahms 2018]; recombinant His6-tagged enzyme from Nicotiana benthamiana leaves by nickel affinity chromatography, co-purification of the coexpressed proteins [Mamedov 2019]
Application in Homo sapiens: medicine (potential therapeutic value of furin inhibitors, alpha1-PDX is able to block in vivo maturation of pro-gB, the cytomegalovirus envelope glycoprotein) [Cameron 2000]; medicine (copper and zinc complexes of terpyridine derivatives are stable under various conditions and are not expected to pose delivery problems, qualities vital for the development of a wide-scope anti-bioterror agent for civil and military uses) [Podsiadlo 2004]; Sox-9 regulates furin during chondrogenesis [Guimont 2007]; industry (furin may be applied in mass production of a potent antimicrobial peptide histonin as a natural form, whereby overcoming its inherent toxicity and the low yield of production) [Kim 2008]; medicine (interleukin 12 induction of furin plays a role in interferon gamma protein regulation and control of T helper 1 cell differentiation) [Pesu 2006]; medicine (specific and opposing roles of furin and PACE4 in the regulation of MMP-9/TIMP-1 mediated cell motility and invasion. Furin prosegment inhibits cell migration and invasion as well as MMP-9 activity without affecting TIMP-1. It prevents adequate repair of scratch wounds) [Lapierre 2007]; medicine (furin is predominantely expressed in tumors from patients surviving less than five years. Furin may constitute a marker for ovarian tumor progression and may contribute to predict the outcome of the disease) [Page 2007]; medicine (inhibiting furin-like proprotein convertases protects the host from the distinct furin-dependent infections and lay a foundation for novel, host cell-focused therapies against acute diseases) [Shiryaev 2007]; medicine (massive vaccination of host poultry results in an influenza variant Fujian-like H5N1 strain with two mutations at the furin-processing site of hemagglutinin, which is resistant to immunization) [Pasquato 2008]; medicine (pivotal role for furin, MT1-MMP, and MMP2 in tumor necrosis factor alpha-induced sphingolipid signaling. This system may be a possible target to inhibit smooth muscle cell proliferation in vascular diseases) [Tellier 2007]; medicine (introduction of a prototypic furin recognition motif at R667 of the SARS coronavirus spike glycoprotein allows for efficient cleavage of the mutant glycoprotein and increases cell-cell fusion activity but shows no effect on virion infectivity) [Follis 2006]; drug development (extensive clinical use, high bioavailability and relatively low toxicity of dicoumarols suggests that the dicoumarol structure will be a good starting point for development of drug-like inhibitors of furin and other proprotein convertases that can act both intracellularly and at the cell surface) [Komiyama 2009]
Application in Homo sapiens: pharmacology (development of an immunoproapoptotic molecule with antitumor activity: Her2-antigen e23sFv-TD-tBID with a 10-amino acid residue furin cleavage sequence. e23sFv-TD-tBID shows therapeutic value to humans by its cytotoxic effects on primary patient-derived breast tumor cells but not on endothelial cells. It also shows in vivo antitumor activity in female BALB/c athymic mice, overview) [Wang 2010]; drug development (furin is considered a major target for intervention of cancer, tumorgenesis, viral and bacterial pathogenesis) [Basak 2009]; medicine (hypoxia triggers relocalization of furin from the trans-Golgi network to endosomomal compartments and the cell surface in cancer cells. Exposing these cells back to normoxic conditions reverses furin redistribution, suggesting that the tumor microenvironment modulates furin trafficking in a highly regulated manner. Both Rab4GTPase-dependent recycling and interaction of furin with the cytoskeletal anchoring protein, filamin-A, are essential for the cell surface relocalization of furin. Interference with the association of furin with filamin A, prevents cell surface relocalization of furin and abolishes the ability of cancer cells to migrate in response to hypoxia) [Arsenault 2012]; analysis (sensitive and specific assay for furin activity using an antibody capture step to immobilise furin from whole cell lysates. The assay has a minimum detection limit of 0.006 nM and is sensitive enough to determine the furin activity of many of the cell lines tested) [Bourne 2011]; medicine (furin expression is detected in all rhabdomyosarcoma cell lines tested at high levels, while myoblasts and fibroblasts show low levels of furin transcripts. Peptide CMGTINTRTKKC has strong affinity for rhabdomyosarcoma cells in vitro and in vivo, by binding to furin) [Hajdin 2010]; medicine (increased replication of heaptitis C virus RNA in hepatitis C-infected cells is significantly reduced in the presence of transforming growth factor TGF-beta1 siRNA, thrombospondin-1 siRNA or furin siRNA) [Presser 2011]; drug development (furin inhibitors are promising therapeutics for the treatment of cancer and numerous infections caused by bacteria and viruses, including the highly lethal Bacillus anthracis or the pandemic influenza virus) [Dahms 2014]; drug development (the deglycosylated active recombinant enzyme can be used for structure-guided drug discovery) [Pearce 2019]; compartment-specific biosensors can be used to gain insight into the regulation of proprotein convertase trafficking and to map the tropism of PC-specific inhibitors [Ginefra 2018]
Application in Homo sapiens: drug development (the activation of viral glycoproteins by the host protease furin is an essential step in the replipation of numerous pathogenic viruses. Thus, effective inhibitors of furin can serve as broad-spectrum antiviral drugs, rational design of various types of cyclic inhibitors) [Van Lam van 2019]
Names used in Homo sapiens: hfurin [Basak 2003]; subtilisin-like protein convertase [Anders 2006]; Proprotein convertase [Han 2007, Guimont 2007, Lee 2007, Bonod-Bidaud 2007, Bhattacharjya 2007, Pesu 2006, Lapierre 2007, Page 2007, Rabah 2007, Pasquato 2007, Benjannet 2006, Shiryaev 2007, Pasquato 2008, Komiyama 2009, Coppola 2008, Huynh 2009, Gawlik 2009, Izidoro 2009, Basak 2010, Remacle 2010, Zhou 2009, Hada 2013, Dahms 2017, Dahms 2018, Ginefra 2018]; Proprotein convertase [Hardes 2017, Van Lam van 2019, Ortutay 2015, Dahms 2016]; subtilisin-like proprotein convertase [Wanyiri 2007]; proconvertase [Tellier 2007]; prohormone convertase [Portela-Gomes 2008]; furin protease [Follis 2006]; PC1/3 [Hook 2009]; PC2 [Hook 2009]; prohormone convertase 1 [Hook 2009]; prohormone convertase 2 [Hook 2009]; furin [Ito 2009, Ginefra 2018, Ortutay 2015]; furin belongs to MEROPS clan SB, family S8 [Izidoro 2009]; furinase [Hagiwara 2010]; furin is a crucial member of secretory mammalian subtilase, the proprotein convertase or proprotein convertase subtilisin/kexin, PCSK, superfamily [Basak 2009]; PCSK3 [Fu 2015, Pearce 2019]; proprotein convertase subtilisin/kexin 3 [Pearce 2019]
KM (mM) in Homo sapiens: additional information [Brakch 1995]
pH Optimum in Homo sapiens: 7.5 assay at [Remacle 2010]
Ki (mM) in Homo sapiens: 0.0000065 acetyl-RARRRKKRT pH 7.5, 37°C [Remacle 2010]; 0.000008 RARRRKKRT pH 7.5, 37°C [Remacle 2010]; 0.0000083 8-amino-octanoyl-RARRRKKRT pH 7.5, 37°C [Remacle 2010]; 0.0000089 11-amino-undecanoyl-RARRRKKRT pH 7.5, 37°C [Remacle 2010]; 0.0000152 cholyl-RARRRKKRT pH 7.5, 37°C [Remacle 2010]; 0.000023 TPRARRRKKRT pH 7.5, 37°C [Remacle 2010]
IC50 (mM) in Homo sapiens: 0.000023 pH 7.5, 37°C beta-Ala-TPRARRRKKRT-amide [Remacle 2010]

References:
[Brakch 1995] Brakch, N.; Dettin, M.; Scarinci, C.; Seidah, N.G.; di Bello, C. Structural investigation and kinetic characterization of potential cleavage sites of HIV GP160 by human furin and PC1 (1995), Biochem. Biophys. Res. Commun., 213, 356-361.
[Basak 2003] Basak, A.; Lazure, C. Synthetic peptides derived from the prosegments of proprotein convertase 1/3 and furin are potent inhibitors of both enzymes (2003), Biochem. J., 373, 231-239.
[Komiyama 2000] Komiyama, T.; Fuller, R.S. Engineered eglin c variants inhibit yeast and human proprotein processing proteases, Kex2 and furin (2000), Biochemistry, 39, 15156-15165.
[Cameron 2000] Cameron, A.; Appel, J.; Houghten, R.A.; Lindberg, I. Polyarginines are potent furin inhibitors (2000), J. Biol. Chem., 275, 36741-36749.
[Bowler 2002] Bowler, R.P.; Nicks, M.; Olsen, D.A.; Thogersen, I.B.; Valnickova, Z.; Hojrup, P.; Franzusoff, A.; Enghild, J.J.; Crapo, J.D. Furin proteolytically processes the heparin-binding region of extracellular superoxide dismutase (2002), J. Biol. Chem., 277, 16505-16511.
[Podsiadlo 2004] Podsiadlo, P.; Komiyama, T.; Fuller, R.S.; Blum, O. Furin inhibition by compounds of copper and zinc (2004), J. Biol. Chem., 279, 36219-36227.
[Anders 2006] Anders, L.; Mertins, P.; Lammich, S.; Murgia, M.; Hartmann, D.; Saftig, P.; Haass, C.; Ullrich, A. Furin-, ADAM 10-, and gamma-secretase-mediated cleavage of a receptor tyrosine phosphatase and regulation of beta-catenins transcriptional activity (2006), Mol. Cell. Biol., 26, 3917-3934.
[Han 2007] Han, J.; Gu, J.; Chi, C. Possible role of histone H1 in the regulation of furin-dependent proprotein processing (2007), Acta Biochim. Biophys. Sin., 39, 173-180.
[Guimont 2007] Guimont, P.; Grondin, F.; Dubois, C.M. Sox9-dependent transcriptional regulation of the proprotein convertase furin (2007), Am. J. Physiol. Cell Physiol., 293, C172-C183.
[Kim 2008] Kim, J.M.; Jang, S.A.; Yu, B.J.; Sung, B.H.; Cho, J.H.; Kim, S.C. High-level expression of an antimicrobial peptide histonin as a natural form by multimerization and furin-mediated cleavage (2008), Appl. Microbiol. Biotechnol., 78, 123-130.
[Lee 2007] Lee, S.N.; Kacprzak, M.M.; Day, R.; Lindberg, I. Processing and trafficking of a prohormone convertase 2 active site mutant (2007), Biochem. Biophys. Res. Commun., 355, 825-829.
[Bonod-Bidaud 2007] Bonod-Bidaud, C.; Beraud, M.; Vaganay, E.; Delacoux, F.; Font, B.; Hulmes, D.J.; Ruggiero, F. Enzymatic cleavage specificity of the proalpha1(V) chain processing analysed by site-directed mutagenesis (2007), Biochem. J., 405, 299-306.
[Bhattacharjya 2007] Bhattacharjya, S.; Xu, P.; Wang, P.; Osborne, M.J.; Ni, F. Conformational analyses of a partially-folded bioactive prodomain of human furin (2007), Biopolymers, 86, 329-344.
[Pesu 2006] Pesu, M.; Muul, L.; Kanno, Y.; OShea, J.J. Proprotein convertase furin is preferentially expressed in T helper 1 cells and regulates interferon gamma (2006), Blood, 108, 983-985.
[Lapierre 2007] Lapierre, M.; Siegfried, G.; Scamuffa, N.; Bontemps, Y.; Calvo, F.; Seidah, N.G.; Khatib, A.M. Opposing function of the proprotein convertases furin and PACE4 on breast cancer cells malignant phenotypes: role of tissue inhibitors of metalloproteinase-1 (2007), Cancer Res., 67, 9030-9034.
[Page 2007] Page, R.E.; Klein-Szanto, A.J.; Litwin, S.; Nicolas, E.; Al-Jumaily, R.; Alexander, P.; Godwin, A.K.; Ross, E.A.; Schilder, R.J.; Bassi, D.E. Increased expression of the pro-protein convertase furin predicts decreased survival in ovarian cancer (2007), Cell. Oncol., 29, 289-299.
[Rabah 2007] Rabah, N.; Gauthier, D.; Dikeakos, J.D.; Reudelhuber, T.L.; Lazure, C. The C-terminal region of the proprotein convertase 1/3 (PC1/3) exerts a bimodal regulation of the enzyme activity in vitro (2007), FEBS J., 274, 3482-3491.
[Pasquato 2007] Pasquato, A.; Dettin, M.; Basak, A.; Gambaretto, R.; Tonin, L.; Seidah, N.G.; Di Bello, C. Heparin enhances the furin cleavage of HIV-1 gp160 peptides (2007), FEBS Lett., 581, 5807-5813.
[Wanyiri 2007] Wanyiri, J.W.; OConnor, R.; Allison, G.; Kim, K.; Kane, A.; Qiu, J.; Plaut, A.G.; Ward, H.D. Proteolytic processing of the Cryptosporidium glycoprotein gp40/15 by human furin and by a parasite-derived furin-like protease activity (2007), Infect. Immun., 75, 184-192.
[Feliciangeli 2006] Feliciangeli, S.F.; Thomas, L.; Scott, G.K.; Subbian, E.; Hung, C.H.; Molloy, S.S.; Jean, F.; Shinde, U.; Thomas, G. Identification of a pH sensor in the furin propeptide that regulates enzyme activation (2006), J. Biol. Chem., 281, 16108-16116.
[Benjannet 2006] Benjannet, S.; Rhainds, D.; Hamelin, J.; Nassoury, N.; Seidah, N.G. The proprotein convertase (PC) PCSK9 is inactivated by furin and/or PC5/6A: functional consequences of natural mutations and post-translational modifications (2006), J. Biol. Chem., 281, 30561-30572.
[Shiryaev 2007] Shiryaev, S.A.; Remacle, A.G.; Ratnikov, B.I.; Nelson, N.A.; Savinov, A.Y.; Wei, G.; Bottini, M.; Rega, M.F.; Parent, A.; Desjardins, R.; Fugere, M.; Day, R.; Sabet, M.; Pellecchia, M.; Liddington, R.C.; Smith, J.W.; Mustelin, T.; Guiney, D.G.; Lebl, M.; Strongin, A.Y. Targeting host cell furin proprotein convertases as a therapeutic strategy against bacterial toxins and viral pathogens (2007), J. Biol. Chem., 282, 20847-20853.
[Pasquato 2008] Pasquato, A.; Seidah, N.G. The H5N1 influenza variant Fujian-like hemagglutinin selected following vaccination exhibits a compromised furin cleavage: Neurological consequences of highly pathogenic Fujian H5N1 strains (2008), J. Mol. Neurosci., 35, 339-343.
[Tellier 2007] Tellier, E.; Negre-Salvayre, A.; Bocquet, B.; Itohara, S.; Hannun, Y.A.; Salvayre, R.; Auge, N. Role for furin in tumor necrosis factor alpha-induced activation of the matrix metalloproteinase/sphingolipid mitogenic pathway (2007), Mol. Cell. Biol., 27, 2997-3007.
[Portela-Gomes 2008] Portela-Gomes, G.M.; Grimelius, L.; Stridsberg, M. Prohormone convertases 1/3, 2, furin and protein 7B2 (Secretogranin V) in endocrine cells of the human pancreas (2008), Regul. Pept., 146, 117-124.
[Follis 2006] Follis, K.E.; York, J.; Nunberg, J.H. Furin cleavage of the SARS coronavirus spike glycoprotein enhances cell-cell fusion but does not affect virion entry (2006), Virology, 350, 358-369.
[Komiyama 2009] Komiyama, T.; Coppola, J.M.; Larsen, M.J.; van Dort, M.E.; Ross, B.D.; Day, R.; Rehemtulla, A.; Fuller, R.S. Inhibition of furin/PC-catalyzed surface and intracellular processing by small molecules (2009), J. Biol. Chem., 284, 15729-15738.
[Hook 2009] Hook, V.; Funkelstein, L.; Toneff, T.; Mosier, C.; Hwang, S.R. Human pituitary contains dual cathepsin L and prohormone convertase processing pathway components involved in converting POMC into the peptide hormones ACTH, alpha-MSH, and beta-endorphin (2009), Endocrine, 35, 429-437.
[Ikonomov 2009] Ikonomov, O.C.; Fligger, J.; Sbrissa, D.; Dondapati, R.; Mlak, K.; Deeb, R.; Shisheva, A. Kinesin adapter JLP links PIKfyve to microtubule-based endosome-to-trans-Golgi network traffic of furin (2009), J. Biol. Chem., 284, 3750-3761.
[Ito 2009] Ito, K.; Kim, K.H.; Lok, A.S.; Tong, S. Characterization of genotype-specific carboxyl-terminal cleavage sites of hepatitis B virus e antigen precursor and identification of furin as the candidate enzyme (2009), J. Virol., 83, 3507-3517.
[Coppola 2008] Coppola, J.M.; Bhojani, M.S.; Ross, B.D.; Rehemtulla, A. A small-molecule furin inhibitor inhibits cancer cell motility and invasiveness (2008), Neoplasia, 10, 363-370.
[Huynh 2009] Huynh, T.T.; Chan, K.S.; Piva, T.J. Effect of ultraviolet radiation on the expression of pp38MAPK and furin in human keratinocyte-derived cell lines (2009), Photodermatol. Photoimmunol. Photomed., 25, 20-29.
[Gawlik 2009] Gawlik, K.; Shiryaev, S.A.; Zhu, W.; Motamedchaboki, K.; Desjardins, R.; Day, R.; Remacle, A.G.; Stec, B.; Strongin, A.Y. Autocatalytic activation of the furin zymogen requires removal of the emerging enzymes N-terminus from the active site (2009), PLoS ONE, 4, e5031.
[Izidoro 2009] Izidoro, M.A.; Gouvea, I.E.; Santos, J.A.; Assis, D.M.; Oliveira, V.; Judice, W.A.; Juliano, M.A.; Lindberg, I.; Juliano, L. A study of human furin specificity using synthetic peptides derived from natural substrates, and effects of potassium ions (2009), Arch. Biochem. Biophys., 487, 105-114.
[Parker 2010] Parker, M.W.; Hellman, L.M.; Xu, P.; Fried, M.G.; Vander Kooi, C.W. Furin processing of semaphorin 3F determines its anti-angiogenic activity by regulating direct binding and competition for neuropilin (2010), Biochemistry, 49, 4068-4075.
[Wang 2010] Wang, F.; Ren, J.; Qiu, X.C.; Wang, L.F.; Zhu, Q.; Zhang, Y.Q.; Huan, Y.; Meng, Y.L.; Yao, L.B.; Chen, S.Y.; Xu, Y.M.; Yang, A.G. Selective cytotoxicity to HER2-positive tumor cells by a recombinant e23sFv-TD-tBID protein containing a furin cleavage sequence (2010), Clin. Cancer Res., 16, 2284-2294.
[Basak 2010] Basak, A.; Chen, A.; Scamuffa, N.; Mohottalage, D.; Basak, S.; Khatib, A.M. Blockade of furin activity and furin-induced tumor cells malignant phenotypes by the chemically synthesized human furin prodomain (2010), Curr. Med. Chem., 17, 2214-2221.
[Remacle 2010] Remacle, A.G.; Gawlik, K.; Golubkov, V.S.; Cadwell, G.W.; Liddington, R.C.; Cieplak, P.; Millis, S.Z.; Desjardins, R.; Routhier, S.; Yuan, X.W.; Neugebauer, W.A.; Day, R.; Strongin, A.Y. Selective and potent furin inhibitors protect cells from anthrax without significant toxicity (2010), Int. J. Biochem. Cell Biol., 42, 987-995.
[Hagiwara 2010] Hagiwara, S.; Murakumo, Y.; Mii, S.; Shigetomi, T.; Yamamoto, N.; Furue, H.; Ueda, M.; Takahashi, M. Processing of CD109 by furin and its role in the regulation of TGF-beta signaling (2010), Oncogene, 29, 2181-2191.
[Zhou 2009] Zhou, Z.; Shen, T.; Zhang, B.H.; Lv, X.Y.; Lin, H.Y.; Zhu, C.; Xue, L.Q.; Wang, H. The proprotein convertase furin in human trophoblast: Possible role in promoting trophoblast cell migration and invasion (2009), Placenta, 30, 929-938.
[Basak 2009] Basak, A.; Khatib, A.M.; Mohottalage, D.; Basak, S.; Kolajova, M.; Bag, S.S.; Basak, A. A novel enediynyl peptide inhibitor of furin that blocks processing of proPDGF-A, B and proVEGF-C (2009), PLoS ONE, 4, e7700.
[Arsenault 2012] Arsenault, D.; Lucien, F.; Dubois, C.M. Hypoxia enhances cancer cell invasion through relocalization of the proprotein convertase furin from the trans-golgi network to the cell surface (2012), J. Cell. Physiol., 227, 789-800.
[Bourne 2011] Bourne, G.L.; Grainger, D.J. Development and characterisation of an assay for furin activity (2011), J. Immunol. Methods, 364, 101-108.
[Hajdin 2010] Hajdin, K.; DAlessandro, V.; Niggli, F.K.; Schaefer, B.W.; Bernasconi, M. Furin targeted drug delivery for treatment of rhabdomyosarcoma in a mouse model (2010), PLoS ONE, 5, e10445.
[Presser 2011] Presser, L.D.; Haskett, A.; Waris, G. Hepatitis C virus-induced furin and thrombospondin-1 activate TGF-beta1: role of TGF-beta1 in HCV replication (2011), Virology, 412, 284-296.
[Dahms 2014] Dahms, S.O.; Hardes, K.; Becker, G.L.; Steinmetzer, T.; Brandstetter, H.; Than, M.E. X-ray structures of human furin in complex with competitive inhibitors (2014), ACS Chem. Biol., 9, 1113-1118.
[Fu 2015] Fu, J.; Zhang, J.; Gong, Y.; Testa, C.L.; Klein-Szanto, A.J. Regulation of HIF-1 alpha by the proprotein convertases furin and PC7 in human squamous carcinoma cells (2015), Mol. Carcinog., 54, 698-706.
[Sjoeberg 2014] Sjoeberg, M.; Wu, S.R.; Loeving, R.; Rantalainen, K.; Lindqvist, B.; Garoff, H. Furin cleavage of the Moloney murine leukemia virus Env precursor reorganizes the spike structure (2014), Proc. Natl. Acad. Sci. USA, 111, 6034-6039.
[Hada 2013] Hada, K.; Isshiki, K.; Matsuda, S.; Yuasa, K.; Tsuji, A. Engineering of alpha1-antitrypsin variants with improved specificity for the proprotein convertase furin using site-directed random mutagenesis (2013), Protein Eng. Des. Sel., 26, 123-131.
[Dahms 2017] Dahms, S.O.; Jiao, G.S.; Than, M.E. Structural studies revealed active site distortions of human furin by a small molecule inhibitor (2017), ACS Chem. Biol., 12, 1211-1216 .
[Pearce 2019] Pearce, K.; Overton, L.; Gampe, R.; Barrett, G.; Taylor, J.; McKee, D.; Campobasso, N.; Nolte, R.; Reid, R. BacMam production and crystal structure of nonglycosylated apo human furin at 1.89 A resolution (2019), Acta Crystallogr. Sect. F, 75, 239-245 .
[Dahms 2018] Dahms, S.O.; Hardes, K.; Steinmetzer, T.; Than, M.E. X-ray structures of the proprotein convertase furin bound with substrate analogue inhibitors reveal substrate specificity determinants beyond the S4 pocket (2018), Biochemistry, 57, 925-934 .
[Ginefra 2018] Ginefra, P.; Filippi, B.G.H.; Donovan, P.; Bessonnard, S.; Constam, D.B. Compartment-specific biosensors reveal a complementary subcellular distribution of bioactive furin and PC7 (2018), Cell Rep., 22, 2176-2189 .
[Hardes 2017] Hardes, K.; Ivanova, T.; Thaa, B.; McInerney, G.M.; Klokk, T.I.; Sandvig, K.; Kuenzel, S.; Lindberg, I.; Steinmetzer, T. Elongated and shortened peptidomimetic inhibitors of the proprotein convertase furin (2017), ChemMedChem, 12, 613-620 .
[Van Lam van 2019] Van Lam van, T.; Ivanova, T.; Hardes, K.; Heindl, M.R.; Morty, R.E.; Boettcher-Friebertshaeuser, E.; Lindberg, I.; Than, M.E.; Dahms, S.O.; Steinmetzer, T. Design, synthesis, and characterization of macrocyclic inhibitors of the proprotein convertase furin (2019), ChemMedChem, 14, 673-685 .
[Ortutay 2015] Ortutay, Z.; Oksanen, A.; Aittomaeki, S.; Ortutay, C.; Pesu, M. Proprotein convertase furin regulates T cell receptor-induced transactivation (2015), J. Leukoc. Biol., 98, 73-83 .
[Wilbers 2016] Wilbers, R.H.; Westerhof, L.B.; van Raaij, D.R.; van Adrichem, M.; Prakasa, A.D.; Lozano-Torres, J.L.; Bakker, J.; Smant, G.; Schots, A. Co-expression of the protease furin in Nicotiana benthamiana leads to efficient processing of latent transforming growth factor-beta1 into a biologically active protein (2016), Plant Biotechnol. J., 14, 1695-1704 .
[Mamedov 2019] Mamedov, T.; Musayeva, I.; Acsora, R.; Gun, N.; Gulec, B.; Mammadova, G.; Cicek, K.; Hasanova, G. Engineering, and production of functionally active human furin in N. benthamiana plant in vivo post-translational processing of target proteins by furin in plants (2019), PLoS ONE, 14, e0213438 .
[Dahms 2016] Dahms, S.O.; Arciniega, M.; Steinmetzer, T.; Huber, R.; Than, M.E. Structure of the unliganded form of the proprotein convertase furin suggests activation by a substrate-induced mechanism (2016), Proc. Natl. Acad. Sci. USA, 113, 11196-11201 .